TRMT13 (Homo sapiens): relations recorded in Comparative Toxicogenomics Database
Gene-to-gene relations here were derived automatically, often by joining two papers through a shared chemical. They need not mean that one gene acts on the other.

TRMT13 is affected by 17beta-estradiol [PMID 31614463]; 2-palmitoylglycerol [PMID 37199045]; CGP 52608 [PMID 28238834]; Delta(9)-tetrahydrocannabinol [PMID 16597638]; Gold [PMID 25523186]; N(alpha)-methyl-L-tryptophan [PMID 31054353]; aflatoxin B1 [PMID 27153756]; all-trans-retinoic acid [PMID 33167477]; benzo[a]pyrene diol epoxide I [PMID 19150397]; bisphenol A [PMID 31601247]; cannabidiol [PMID 34122009]; cisplatin [PMID 27392435]; cyclosporin A [PMID 25562108]; deoxynivalenol [PMID 22846391, 35307453]; fulvestrant [PMID 31601247]; haloperidol [PMID 34122009]; irinotecan [PMID 18927307]; levonorgestrel [PMID 19074003]; methylmercury chloride [PMID 28001369]; paracetamol [PMID 21420995]; sunitinib [PMID 31533062]; testosterone undecanoate [PMID 19074003]; theophylline [PMID 18951874]; urethane [PMID 28818685]; valproic acid [PMID 15901671, 23179753, 27188386, 29154799].
TRMT13 is in a complex with RORA.